pathway: Purine metabolism

ModelSEED model template for fungi. Each reaction is followed by the functional roles that bring it into a model.

H2O + ATP => ADP + Phosphate + H+ (rxn00062; conditional)
  requires: adenosinetriphosphatase (EC 3.6.1.3) OR phospholipid-translocating ATPase (EC 3.6.3.1) OR H+-transporting two-sector ATPase (EC 3.6.3.14) OR Na+-transporting two-sector ATPase (EC 3.6.3.15) OR arsenite-transporting ATPase (EC 3.6.3.16) OR oligosaccharide-transporting ATPase (EC 3.6.3.18) OR maltose-transporting ATPase (EC 3.6.3.19) OR Mg2+-importing ATPase (EC 3.6.3.2) OR glycerol-3-phosphate-transporting ATPase (EC 3.6.3.20) OR polar-amino-acid-transporting ATPase (EC 3.6.3.21) OR nonpolar-amino-acid-transporting ATPase (EC 3.6.3.22) OR oligopeptide-transporting ATPase (EC 3.6.3.23) OR nickel-transporting ATPase (EC 3.6.3.24) OR sulfate-transporting ATPase (EC 3.6.3.25) OR nitrate-transporting ATPase (EC 3.6.3.26) OR phosphate-transporting ATPase (EC 3.6.3.27) OR phosphonate-transporting ATPase (EC 3.6.3.28) OR molybdate-transporting ATPase (EC 3.6.3.29) OR Cd2+-exporting ATPase (EC 3.6.3.3) OR Fe3+-transporting ATPase (EC 3.6.3.30) OR polyamine-transporting ATPase (EC 3.6.3.31) OR quaternary-amine-transporting ATPase (EC 3.6.3.32) OR vitamin B12-transporting ATPase (EC 3.6.3.33) OR iron-chelate-transporting ATPase (EC 3.6.3.34) OR manganese-transporting ATPase (EC 3.6.3.35) OR taurine-transporting ATPase (EC 3.6.3.36) OR guanine-transporting ATPase (EC 3.6.3.37) OR capsular-polysaccharide-transporting ATPase (EC 3.6.3.38) OR lipopolysaccharide-transporting ATPase (EC 3.6.3.39) OR Cu2+-exporting ATPase (EC 3.6.3.4) OR teichoic-acid-transporting ATPase (EC 3.6.3.40) OR heme-transporting ATPase (EC 3.6.3.41) OR beta-glucan-transporting ATPase (EC 3.6.3.42) OR peptide-transporting ATPase (EC 3.6.3.43) OR xenobiotic-transporting ATPase (EC 3.6.3.44) OR cadmium-transporting ATPase (EC 3.6.3.46) OR fatty-acyl-CoA-transporting ATPase (EC 3.6.3.47) OR alpha-factor-transporting ATPase (EC 3.6.3.48) OR Zn2+-exporting ATPase (EC 3.6.3.5) OR protein-secreting ATPase (EC 3.6.3.50) OR mitochondrial protein-transporting ATPase (EC 3.6.3.51) OR chloroplast protein-transporting ATPase (EC 3.6.3.52) OR Ag+-exporting ATPase (EC 3.6.3.53) OR H+-exporting ATPase (EC 3.6.3.6) OR Na+-exporting ATPase (EC 3.6.3.7) OR Ca2+-transporting ATPase (EC 3.6.3.8) OR Na+/K+-exchanging ATPase (EC 3.6.3.9) OR myosin ATPase (EC 3.6.4.1) OR non-chaperonin molecular chaperone ATPase (EC 3.6.4.10) OR nucleoplasmin ATPase (EC 3.6.4.11) OR DNA helicase (EC 3.6.4.12) OR RNA helicase (EC 3.6.4.13) OR dynein ATPase (EC 3.6.4.2) OR microtubule-severing ATPase (EC 3.6.4.3) OR vesicle-fusing ATPase (EC 3.6.4.6) OR peroxisome-assembly ATPase (EC 3.6.4.7) OR proteasome ATPase (EC 3.6.4.8) OR chaperonin ATPase (EC 3.6.4.9)
H2O + ATP => PPi + AMP + H+ (rxn00063; conditional)
ATP => PPi + cAMP (rxn00065; conditional)
  requires: Adenylate cyclase OR Adenylate cyclase (EC 4.6.1.1)
H2O + cAMP <=> AMP + H+ (rxn00140; conditional)
  requires: 3',5'-cyclic-nucleotide phosphodiesterase (EC 3.1.4.17) OR 3',5'-cyclic-AMP phosphodiesterase (EC 3.1.4.53)
H2O + ADP <=> Phosphate + AMP + H+ (rxn00092; conditional)
ATP + ADP + H+ <=> Phosphate + AppppA (rxn00096; conditional)
H2O + AppppA => 2 ADP + 2 H+ (rxn00095; conditional)
  requires: Bis(5'-nucleosyl)-tetraphosphatase, symmetrical (EC 3.6.1.41)
ATP + AMP <=> 2 ADP (rxn00097; conditional)
  requires: Adenylate kinase (EC 2.7.4.3)
H2O + Adenosine tetraphosphate <=> ATP + Phosphate + H+ (rxn00098; conditional)
H2O + AMP + H+ <=> NH3 + IMP (rxn00130; conditional)
H2O + IMP => Phosphate + Inosine (rxn00831; conditional)
  requires: 5'-nucleotidase (EC 3.1.3.5)
ATP + Inosine <=> ADP + H+ + IMP (rxn00835; conditional)
  requires: Inosine-guanosine kinase (EC 2.7.1.73)
H2O + IMP <=> FAICAR (rxn00832; conditional)
  requires: (IMP cyclohydrolase (EC 3.5.4.10) AND Phosphoribosylaminoimidazolecarboxamide formyltransferase (EC 2.1.2.3)) OR Phosphoribosylaminoimidazolecarboxamide formyltransferase [alternate form] OR IMP cyclohydrolase (EC 3.5.4.10) [alternate form]
10-Formyltetrahydrofolate + AICAR <=> Tetrahydrofolate + FAICAR (rxn03137; conditional)
  requires: IMP cyclohydrolase (EC 3.5.4.10) AND Phosphoribosylaminoimidazolecarboxamide formyltransferase (EC 2.1.2.3)
Glycine + 5-Formiminotetrahydrofolate <=> Tetrahydrofolate + Formiminoglycine (rxn01968; conditional)
10-Formyltetrahydrofolate + GAR <=> H+ + Tetrahydrofolate + N-Formyl-GAR (rxn03004; conditional)
  requires: Phosphoribosylglycinamide formyltransferase (EC 2.1.2.2) OR phosphoribosylglycinamide formyltransferase (EC 2.1.2.2)
H2O + ATP + L-Glutamine + N-Formyl-GAR => ADP + Phosphate + L-Glutamate + H+ + 5'-Phosphoribosylformylglycinamidine (rxn03084; conditional)
  requires: Phosphoribosylformylglycinamidine synthase, synthetase subunit (EC 6.3.5.3) AND Phosphoribosylformylglycinamidine synthase, glutamine amidotransferase subunit (EC 6.3.5.3) AND Phosphoribosylformylglycinamidine synthase, PurS subunit (EC 6.3.5.3)
H2O + AMP <=> ribose-5-phosphate + Adenine (rxn00131; conditional)
  requires: AMP nucleosidase (EC 3.2.2.4)
ATP + ribose-5-phosphate <=> AMP + H+ + PRPP (rxn00770; conditional)
  requires: Ribose-phosphate pyrophosphokinase (EC 2.7.6.1)
PPi + AICAR <=> PRPP + 5-Amino-4-imidazolecarboxyamide (rxn03039; conditional)
ATP + Formate + AICAR <=> ADP + Phosphate + FAICAR (rxn04784; conditional)
H2O + AMP => Phosphate + Adenosine (rxn00132; conditional)
  requires: 5'-nucleotidase (EC 3.1.3.5)
ATP + Adenosine <=> ADP + AMP + H+ (rxn00134; conditional)
  requires: putative Adenosine kinase (EC 2.7.1.20) OR Adenosine kinase (EC 2.7.1.20)
H2O + ApppA <=> ADP + AMP + 2 H+ (rxn00136; conditional)
  requires: bis(5'-adenosyl)-triphosphatase (EC 3.6.1.29)
PRPP + Adenine => PPi + AMP (rxn00139; conditional)
  requires: Adenine phosphoribosyltransferase (EC 2.4.2.7)
H2O + H+ + Adenine => NH3 + HYXN (rxn00926; conditional)
  requires: Adenine deaminase (EC 3.5.4.2)
H2O + NAD + HYXN <=> NADH + H+ + XAN (rxn01297; conditional)
  requires: Xanthine dehydrogenase, iron-sulfur cluster and FAD-binding subunit A (1.17.1.4) OR Periplasmic aromatic aldehyde oxidoreductase, FAD binding subunit YagS OR Xanthine dehydrogenase, molybdenum binding subunit (EC 1.17.1.4) OR Xanthine dehydrogenase, FAD binding subunit (EC 1.17.1.4) OR Xanthine dehydrogenase iron-sulfur subunit (EC 1.17.1.4)
H2O + NAD + XAN => NADH + H+ + Urate (rxn01522; conditional)
  requires: Xanthine dehydrogenase, iron-sulfur cluster and FAD-binding subunit A (1.17.1.4) OR Periplasmic aromatic aldehyde oxidoreductase, FAD binding subunit YagS OR (Xanthine dehydrogenase, molybdenum binding subunit (EC 1.17.1.4) AND Xanthine dehydrogenase iron-sulfur subunit (EC 1.17.1.4) AND Xanthine dehydrogenase, FAD binding subunit (EC 1.17.1.4))
H2O + O2 + Urate <=> H2O2 + 5-Hydroxyisourate (rxn01523; conditional)
  requires: Uricase (EC 1.7.3.3)
H2O + 5-Hydroxyisourate => H+ + 5-Hydroxy-2-oxo-4-ureido-2,5-dihydro-1H-imidazole-5-carboxylate (rxn04453; conditional)
H+ + 5-Hydroxy-2-oxo-4-ureido-2,5-dihydro-1H-imidazole-5-carboxylate => CO2 + Allantoin (rxn04456; conditional)
Allantoin <=> (R)-Allantoin (rxn02761; conditional)
  requires: Allantoin racemase (EC 5.1.99.3)
ADP + Phosphoenolpyruvate + H+ => ATP + Pyruvate (rxn00148; conditional)
  requires: Pyruvate kinase (EC 2.7.1.40)
Pyruvate + GTP <=> GDP + Phosphoenolpyruvate + H+ (rxn00304; conditional)
Pyruvate + dATP <=> Phosphoenolpyruvate + H+ + dADP (rxn00840; conditional)
ATP + dADP <=> ADP + dATP (rxn00839; conditional)
  requires: Nucleoside diphosphate kinase (EC 2.7.4.6) OR nucleoside-diphosphate kinase (EC 2.7.4.6)
H2O + Acetyl adenylate <=> AMP + Acetate + 2 H+ (rxn00232; conditional)
H2O + GDP <=> Phosphate + H+ + GMP (rxn00236; conditional)
  requires: guanosine-diphosphatase (EC 3.6.1.42)
ATP + GMP <=> ADP + GDP (rxn00239; conditional)
  requires: Guanylate kinase (EC 2.7.4.8) OR guanylate kinase (EC 2.7.4.8)
ATP + GDP <=> ADP + GTP (rxn00237; conditional)
  requires: Nucleoside diphosphate kinase (EC 2.7.4.6) OR nucleoside-diphosphate kinase (EC 2.7.4.6)
H2O + GTP <=> Phosphate + GDP + H+ (rxn00241; conditional)
  requires: dynamin GTPase (EC 3.6.5.5) OR tubulin GTPase (EC 3.6.5.6) OR protein-synthesizing GTPase (EC 3.6.5.3)
AMP + NTP <=> ADP + NDP (rxn00240; conditional)
ATP + APS <=> ADP + 3-phosphoadenylylsulfate + H+ (rxn00361; conditional)
  requires: Adenylylsulfate kinase (EC 2.7.1.25)
H2O + 3-phosphoadenylylsulfate <=> Adenosine 3-5-bisphosphate + Sulfate + 2 H+ (rxn00359; conditional)
ATP + Sulfate + H+ <=> PPi + APS (rxn00379; conditional)
  requires: Sulfate adenylyltransferase, dissimilatory-type (EC 2.7.7.4) OR Sulfate adenylyltransferase subunit 2 (EC 2.7.7.4) OR Sulfate adenylyltransferase subunit 1 (EC 2.7.7.4)
H2O + Inosine 5'-tetraphosphate <=> Phosphate + H+ + ITP (rxn00516; conditional)
H2O + ITP <=> Phosphate + H+ + IDP (rxn00513; conditional)
ATP + IDP <=> ADP + ITP (rxn00515; conditional)
  requires: Nucleoside diphosphate kinase (EC 2.7.4.6) OR nucleoside-diphosphate kinase (EC 2.7.4.6)
H2O + ITP => PPi + H+ + IMP (rxn00514; conditional)
H2O + IMP <=> ribose-5-phosphate + HYXN (rxn00833; conditional)
ATP + NH3 + ribose-5-phosphate <=> ADP + Phosphate + H+ + 5-Phosphoribosylamine (rxn00774; conditional)
ATP + Glycine + 5-Phosphoribosylamine => ADP + Phosphate + H+ + GAR (rxn02895; conditional)
  requires: Phosphoribosylamine--glycine ligase (EC 6.3.4.13)
H2O + ADPribose => AMP + 2 H+ + ribose-5-phosphate (rxn00775; conditional)
  requires: ADP-ribose pyrophosphatase (EC 3.6.1.13)
Ribose 1-phosphate <=> ribose-5-phosphate (rxn00778; conditional)
  requires: Phosphopentomutase (EC 5.4.2.7)
H2O + GppppG <=> GTP + 2 H+ + GMP (rxn00918; conditional)
H2O + GTP => PPi + H+ + GMP (rxn00301; conditional)
H2O + GMP => Phosphate + Guanosine (rxn00913; conditional)
  requires: 5'-nucleotidase (EC 3.1.3.5)
ATP + Guanosine <=> ADP + H+ + GMP (rxn00914; conditional)
  requires: Inosine-guanosine kinase (EC 2.7.1.73)
PRPP + Guanine => PPi + GMP (rxn00915; conditional)
  requires: Hypoxanthine-guanine phosphoribosyltransferase (EC 2.4.2.8) OR Xanthine-guanine phosphoribosyltransferase (EC 2.4.2.22)
H2O + H+ + Guanine => NH3 + XAN (rxn01225; conditional)
  requires: Guanine deaminase (EC 3.5.4.3)
H2O + O2 + XAN => H2O2 + Urate (rxn01524; conditional)
  requires: Xanthine oxidase (EC 1.17.3.2)
H2O + 5'-Benzoylphosphoadenosine <=> AMP + 2 H+ + Benzoate (rxn01036; conditional)
ATP + APS <=> Sulfate + AppppA (rxn01184; conditional)
H2O + AppppA <=> ATP + AMP + 2 H+ (rxn00133; conditional)
H2O + 5'-Butyrylphosphoinosine <=> 2 H+ + IMP + Butyrate (rxn01238; conditional)
H2O + NAD + IMP <=> NADH + H+ + XMP (rxn00834; conditional)
  requires: Inosine-5'-monophosphate dehydrogenase (EC 1.1.1.205) OR IMP dehydrogenase (EC 1.1.1.205)
ATP + NH3 + XMP <=> PPi + AMP + 2 H+ + GMP (rxn00916; conditional)
H2O + ADPribose <=> AMP + 2 H+ + Ribose 1-phosphate (rxn01375; conditional)
Phosphate + Adenosine <=> Adenine + Ribose 1-phosphate (rxn01138; conditional)
  requires: Purine nucleoside phosphorylase (EC 2.4.2.1) OR Xanthosine phosphorylase (EC 2.4.2.1) OR purine-nucleoside phosphorylase (EC 2.4.2.1)
H2O + Adenosine <=> D-Ribose + Adenine (rxn00927; conditional)
  requires: Inosine-uridine preferring nucleoside hydrolase (EC 3.2.2.1)
H2O + Guanosine <=> D-Ribose + Guanine (rxn01226; conditional)
  requires: Inosine-uridine preferring nucleoside hydrolase (EC 3.2.2.1)
H2O + Inosine <=> D-Ribose + HYXN (rxn01299; conditional)
  requires: Inosine-uridine preferring nucleoside hydrolase (EC 3.2.2.1)
H2O + O2 + HYXN => H2O2 + XAN (rxn01298; conditional)
  requires: Xanthine oxidase (EC 1.17.3.2)
H2O + XAN <=> H+ + 5-Ureido-4-imidazole carboxylate (rxn01543; conditional)
H2O + 2 H+ + 5-Ureido-4-imidazole carboxylate <=> CO2 + NH3 + 5-Amino-4-imidazole carboxylate (rxn03323; conditional)
CO2 + Aminoimidazole <=> H+ + 5-Amino-4-imidazole carboxylate (rxn03235; conditional)
H2O + Allantoate <=> Urea + Ureidoglycolate (rxn01746; conditional)
  requires: Allantoicase (EC 3.5.3.4)
H2O + 2 H+ + Ureidoglycolate => CO2 + 2 NH3 + Glyoxalate (rxn00327; conditional)
  requires: Ureidoglycolate hydrolase (EC 3.5.3.19)
Ureidoglycolate <=> Glyoxalate + Urea (rxn00562; conditional)
H2O + 2 H+ + Allantoate => CO2 + NH3 + Ureidoglycine (rxn01747; conditional)
  requires: Allantoate amidohydrolase (EC 3.5.3.9)
H2O + Ureidoglycine <=> NH3 + Ureidoglycolate (rxn03842; conditional)
  requires: Allantoate amidohydrolase (EC 3.5.3.9)
H2O + XppppX <=> 2 H+ + XMP + XTP (rxn02020; conditional)
H2O + ATP + L-Glutamine + XMP => PPi + AMP + L-Glutamate + 2 H+ + GMP (rxn00917; conditional)
  requires: GMP synthase [glutamine-hydrolyzing] (EC 6.3.5.2)
Carbamoylphosphate + Oxamate <=> Phosphate + Oxalurate (rxn02104; conditional)
NAD + Ureidoglycolate <=> NADH + H+ + Oxalurate (rxn02102; conditional)
  requires: Ureidoglycolate dehydrogenase (EC 1.1.1.154) OR ureidoglycolate dehydrogenase (EC 1.1.1.154)
ATP + dIDP <=> ADP + dITP (rxn02517; conditional)
  requires: nucleoside-diphosphate kinase (EC 2.7.4.6)
H2O + dITP => PPi + H+ + dIMP (rxn02518; conditional)
H2O + 2',3'-Cyclic AMP => H+ + 3'-AMP (rxn02521; conditional)
  requires: 2',3'-cyclic-nucleotide 2'-phosphodiesterase (EC 3.1.4.16)
H2O + 3'-AMP => Phosphate + Adenosine (rxn01139; conditional)
H2O + H+ + Adenosine => NH3 + Inosine (rxn01137; conditional)
  requires: Adenosine deaminase (EC 3.5.4.4)
Phosphate + Inosine <=> HYXN + Ribose 1-phosphate (rxn01358; conditional)
  requires: Purine nucleoside phosphorylase (EC 2.4.2.1) OR Xanthosine phosphorylase (EC 2.4.2.1) OR purine-nucleoside phosphorylase (EC 2.4.2.1)
PRPP + HYXN => PPi + IMP (rxn00836; conditional)
  requires: Hypoxanthine-guanine phosphoribosyltransferase (EC 2.4.2.8)
PRPP + XAN => PPi + XMP (rxn01544; conditional)
  requires: Hypoxanthine-guanine phosphoribosyltransferase (EC 2.4.2.8) OR Xanthine-guanine phosphoribosyltransferase (EC 2.4.2.22) OR Xanthine phosphoribosyltransferase (EC 2.4.2.22)
H2O + Xanthosine <=> D-Ribose + XAN (rxn01545; conditional)
  requires: Inosine-uridine preferring nucleoside hydrolase (EC 3.2.2.1)
Phosphate + Xanthosine <=> XAN + Ribose 1-phosphate (rxn01649; conditional)
  requires: Purine nucleoside phosphorylase (EC 2.4.2.1) OR Xanthosine phosphorylase (EC 2.4.2.1) OR purine-nucleoside phosphorylase (EC 2.4.2.1)
Phosphate + Guanosine <=> Guanine + Ribose 1-phosphate (rxn01548; conditional)
  requires: Purine nucleoside phosphorylase (EC 2.4.2.1) OR Xanthosine phosphorylase (EC 2.4.2.1) OR purine-nucleoside phosphorylase (EC 2.4.2.1)
Phosphate + Deoxyguanosine <=> Guanine + deoxyribose-1-phosphate (rxn01446; conditional)
  requires: Purine nucleoside phosphorylase (EC 2.4.2.1) OR Xanthosine phosphorylase (EC 2.4.2.1) OR purine-nucleoside phosphorylase (EC 2.4.2.1)
Phosphate + Deoxyadenosine <=> Adenine + deoxyribose-1-phosphate (rxn01859; conditional)
  requires: Purine nucleoside phosphorylase (EC 2.4.2.1) OR Xanthosine phosphorylase (EC 2.4.2.1) OR purine-nucleoside phosphorylase (EC 2.4.2.1)
Phosphate + Deoxyinosine <=> HYXN + deoxyribose-1-phosphate (rxn01985; conditional)
  requires: Purine nucleoside phosphorylase (EC 2.4.2.1) OR Xanthosine phosphorylase (EC 2.4.2.1) OR purine-nucleoside phosphorylase (EC 2.4.2.1)
Formiminoglycine <=> H2O + Imidazolone (rxn02827; conditional)
H+ + 5'-Phosphoribosyl-4-carboxy-5-aminoimidazole => CO2 + AIR (rxn02938; conditional)
  requires: (Phosphoribosylaminoimidazole carboxylase ATPase subunit (EC 4.1.1.21) AND Phosphoribosylaminoimidazole carboxylase catalytic subunit (EC 4.1.1.21)) OR Phosphoribosylaminoimidazole carboxylase ATPase subunit (EC 4.1.1.21) OR Phosphoribosylaminoimidazole carboxylase catalytic subunit (EC 4.1.1.21)
ATP + 5'-Phosphoribosylformylglycinamidine <=> ADP + Phosphate + H+ + AIR (rxn02937; conditional)
  requires: Phosphoribosylformylglycinamidine cyclo-ligase (EC 6.3.3.1) OR phosphoribosylformylglycinamidine cyclo-ligase (EC 6.3.3.1)
ATP + L-Aspartate + 5'-Phosphoribosyl-4-carboxy-5-aminoimidazole => ADP + Phosphate + 2 H+ + SAICAR (rxn03147; conditional)
  requires: Phosphoribosylaminoimidazole-succinocarboxamide synthase (EC 6.3.2.6)
SAICAR <=> Fumarate + AICAR (rxn03136; conditional)
  requires: Adenylosuccinate lyase (EC 4.3.2.2) OR adenylosuccinate lyase (EC 4.3.2.2)
H2O + Aminoimidazole <=> NH3 + Imidazolone (rxn03234; conditional)
  requires: aminoimidazolase (EC 3.5.4.8)
H2O + 2',3'-Cyclic GMP => H+ + Gp (rxn03483; conditional)
  requires: 2',3'-cyclic-nucleotide 2'-phosphodiesterase (EC 3.1.4.16)
H2O + Gp => Phosphate + Guanosine (rxn01549; conditional)
H+ + 5-phosphoribosyl-5-carboxyaminoimidazole <=> 5'-Phosphoribosyl-4-carboxy-5-aminoimidazole (rxn05115; conditional)
ATP + H2CO3 + AIR <=> ADP + Phosphate + 2 H+ + 5-phosphoribosyl-5-carboxyaminoimidazole (rxn05114; conditional)
ADP + trdrd => H2O + dADP + trdox (rxn05231; conditional)
  requires: Ribonucleotide reductase of class Ia (aerobic), beta subunit (EC 1.17.4.1) OR (Ribonucleotide reductase of class Ib (aerobic), beta subunit (EC 1.17.4.1) AND Ribonucleotide reduction protein NrdI AND Ribonucleotide reductase of class Ib (aerobic), alpha subunit (EC 1.17.4.1)) OR Ribonucleotide reductase of class Ia (aerobic), alpha subunit (EC 1.17.4.1)
ATP + dAMP <=> ADP + dADP (rxn01127; conditional)
  requires: Adenylate kinase (EC 2.7.4.3)
ATP + trdrd => H2O + dATP + trdox (rxn05232; conditional)
  requires: Ribonucleotide reductase of class III (anaerobic), large subunit (EC 1.17.4.2) OR ribonucleoside-triphosphate reductase (EC 1.17.4.2)
GDP + trdrd => H2O + dGDP + trdox (rxn05233; conditional)
  requires: Ribonucleotide reductase of class Ia (aerobic), beta subunit (EC 1.17.4.1) OR (Ribonucleotide reductase of class Ib (aerobic), beta subunit (EC 1.17.4.1) AND Ribonucleotide reduction protein NrdI AND Ribonucleotide reductase of class Ib (aerobic), alpha subunit (EC 1.17.4.1)) OR Ribonucleotide reductase of class Ia (aerobic), alpha subunit (EC 1.17.4.1)
ATP + dGDP <=> ADP + dGTP (rxn01353; conditional)
  requires: Nucleoside diphosphate kinase (EC 2.7.4.6) OR nucleoside-diphosphate kinase (EC 2.7.4.6)
H2O + dGTP => PPi + H+ + dGMP (rxn01351; conditional)
H2O + dGMP => Phosphate + Deoxyguanosine (rxn01445; conditional)
  requires: 5'-nucleotidase (EC 3.1.3.5)
ATP + Deoxyguanosine <=> ADP + H+ + dGMP (rxn01444; conditional)
  requires: (Deoxyguanosine kinase (EC 2.7.1.113) AND Deoxyadenosine kinase (EC 2.7.1.76)) OR deoxyguanosine kinase (EC 2.7.1.113)
ATP + dGMP <=> ADP + dGDP (rxn01509; conditional)
  requires: Guanylate kinase (EC 2.7.4.8) OR guanylate kinase (EC 2.7.4.8)
Pyruvate + dGTP <=> Phosphoenolpyruvate + H+ + dGDP (rxn01354; conditional)
Phosphate + Urate-3-ribonucleoside <=> Urate + Ribose 1-phosphate (rxn06205; conditional)
H2O + Guanosine 3',5'-bis(diphosphate) => PPi + GDP + H+ (rxn00242; conditional)
  requires: Guanosine-3',5'-bis(diphosphate) 3'-pyrophosphohydrolase (EC 3.1.7.2)
ATP + GTP <=> AMP + Guanosine 5'-triphosphate,3'-diphosphate (rxn00303; conditional)
  requires: GTP pyrophosphokinase (EC 2.7.6.5), (p)ppGpp synthetase I OR GTP pyrophosphokinase (EC 2.7.6.5), (p)ppGpp synthetase II OR GTP pyrophosphokinase (EC 2.7.6.5)
H2O + Guanosine 5'-triphosphate,3'-diphosphate => Phosphate + H+ + Guanosine 3',5'-bis(diphosphate) (rxn02449; conditional)
  requires: Guanosine-5'-triphosphate,3'-diphosphate pyrophosphatase (EC 3.6.1.40)
GTP <=> PPi + cGMP (rxn00307; conditional)
H2O + cGMP <=> H+ + GMP (rxn00920; conditional)
  requires: 3',5'-cyclic-nucleotide phosphodiesterase (EC 3.1.4.17)
H2O + IDP <=> Phosphate + H+ + IMP (rxn00706; conditional)
NADPH + 2 H+ + GMP => NADP + NH3 + IMP (rxn00837; conditional)
  requires: GMP reductase (EC 1.7.1.7)
H2O + dGTP <=> Deoxyguanosine + Triphosphate (rxn01352; conditional)
  requires: Deoxyguanosinetriphosphate triphosphohydrolase (EC 3.1.5.1)
H2O + dAMP => Phosphate + Deoxyadenosine (rxn01507; conditional)
  requires: 5'-nucleotidase (EC 3.1.3.5)
ATP + Deoxyadenosine <=> ADP + H+ + dAMP (rxn01508; conditional)
  requires: Deoxyguanosine kinase (EC 2.7.1.113) AND Deoxyadenosine kinase (EC 2.7.1.76)
H2O + H+ + Deoxyadenosine => NH3 + Deoxyinosine (rxn01858; conditional)
  requires: Adenosine deaminase (EC 3.5.4.4)
H2O + XMP => Phosphate + Xanthosine (rxn01961; conditional)
  requires: 5'-nucleotidase (EC 3.1.3.5)
H2O + XTP => PPi + H+ + XMP (rxn01962; conditional)
NADP + Ureidoglycolate <=> NADPH + H+ + Oxalurate (rxn02103; conditional)
  requires: Ureidoglycolate dehydrogenase (EC 1.1.1.154) OR ureidoglycolate dehydrogenase (EC 1.1.1.154)
H+ + 5-Hydroxy-2-oxo-4-ureido-2,5-dihydro-1H-imidazole-5-carboxylate => CO2 + (R)-Allantoin (rxn04457; spontaneous)
GTP + trdrd => H2O + dGTP + trdox (rxn05234; conditional)
  requires: Ribonucleotide reductase of class III (anaerobic), large subunit (EC 1.17.4.2) OR ribonucleoside-triphosphate reductase (EC 1.17.4.2)